Relations of Homo sapiens PTPRD in HumanCyc, through Pathway Commons
These relations were computed from reaction records, so a cited paper may support only one of the underlying steps.

PTPRD catalyses a step that precedes the step catalysed by SELENOO [PMID 30270044]; TPST1 [PMID 9501187]; TPST2.